MNXR202292: reaction in the MetaNetX namespace

Reaction: 2 holo-[ACP] (MNXM1091285) + diphosphate (MNXM11) + an isonitrile lipopeptide (MNXM1561233) + 2 NADP(+) (MNXM5) + AMP (MNXM728294) = L-lysine (MNXM1364268) + 2 a (3R)-3-isocyanyl-fatty acyl-[ACP] (MNXM1563400) + ATP (MNXM3) + 2 NADPH (MNXM738702)
Not balanced or not checked.
Compounds:
- holo-[ACP] (MNXM1091285; rheaG:9685)
- diphosphate (MNXM11; chebi:33019), HO7P2, charge -3, SMILES [H]OP(=O)([O-])OP(=O)([O-])[O-]
- an isonitrile lipopeptide (MNXM1561233; chebi:194107), C14H20N4O3*2, charge 0, SMILES [*][C@H](CC(=O)NCCCC[C@@H](CO)NC(=O)C[C@@H]([*])[N+]#[C-])[N+]#[C-]
- NADP(+) (MNXM5; chebi:58349), C21H25N7O17P3, charge -3, SMILES NC(=O)C1=CC=C[N+]([C@@H]2O[C@H](COP(=O)([O-])OP(=O)([O-])OC[C@H]3O[C@@H](N4C=NC5=C4N=CN=C5N)[C@H](OP(=O)([O-])[O-])[C@@H]3O)[C@@H](O)[C@H]2O)=C1
- AMP (MNXM728294; chebi:456215), C10H12N5O7P, charge -2, SMILES NC1=NC=NC2=C1N=CN2[C@@H]1O[C@H](COP(=O)([O-])[O-])[C@@H](O)[C@H]1O
- L-lysine (MNXM1364268; chebi:32551), C6H15N2O2, charge 1, SMILES [NH3+]CCCC[C@H]([NH3+])C(=O)[O-]
- a (3R)-3-isocyanyl-fatty acyl-[ACP] (MNXM1563400; rheaG:18454)
- ATP (MNXM3; chebi:30616), C10H12N5O13P3, charge -4, SMILES NC1=NC=NC2=C1N=CN2[C@@H]1O[C@H](COP(=O)([O-])OP(=O)([O-])OP(=O)([O-])[O-])[C@@H](O)[C@H]1O
- NADPH (MNXM738702; chebi:57783), C21H26N7O17P3, charge -4, SMILES NC(=O)C1=CN([C@@H]2O[C@H](COP(=O)([O-])OP(=O)([O-])OC[C@H]3O[C@@H](N4C=NC5=C4N=CN=C5N)[C@H](OP(=O)([O-])[O-])[C@@H]3O)[C@@H](O)[C@H]2O)C=CC1

The same reaction in each source database:
- Rhea 75551: 2 a (3R)-3-isocyanyl-fatty acyl-[ACP] + L-lysine + 2 NADPH + ATP = an isonitrile lipopeptide + 2 holo-[ACP] + AMP + diphosphate + 2 NADP(+)
